One subsystem of iCHOv1_DG44, a genome-scale metabolic model of Cricetulus griseus: 3 reactions and 2 genes.
The model file names no subsystems; reactions are grouped by the subsystem or pathway that their identifiers have in BiGG, VMH, KEGG or MetaCyc, so a group may be only a fragment of its pathway.

- 2-Methyl-3-oxopropanoate + H2O + O2 → Methylmalonate + Hydrogen peroxide + H+ in the cytosol. (S)-Methylmalonate semialdehyde:oxygen oxidoreductase Valine, leucine and isoleucine degradation EC:1.2.3.1, encoded by LOC100765484 or LOC100765774.
- 2-Methyl-3-oxopropanoate + H2O + NAD+ ⇌ Methylmalonate + 2 H+ + NADH in the cytosol. (S)-Methylmalonate semialdehyde:NAD+ oxidoreductase Valine, leucine and isoleucine degradation EC:1.2.1.3, no gene assigned.
- S-(3-Methylbutanoyl)-dihydrolipoamide + CoA → Dihydrolipoamide + Isovaleryl-CoA in the mitochondria. 3-methylbutanoyl-CoA:enzyme N6-(dihydrolipoyl)lysine S-(3-methylbutanoyl)transferase Valine, leucine and isoleucine degradation EC:2.3.1.168, no gene assigned.

Genes: LOC100765484, LOC100765774

Subsystem: Valine, leucine and isoleucine degradation